Pathway: lipid IV(A) biosynthesis
Organism: Histophilus somni (strain 129Pt) (Haemophilus somnus)

Class: Glycolipid biosynthesis

Sub-pathway: lipid IV(A) from (3R)-3-hydroxytetradecanoyl-[acyl-carrier-protein] and UDP-N-acetyl-alpha-D-glucosamine
Step 1 of 6: Acyl-[acyl-carrier-protein]--UDP-N-acetylglucosamine O-acyltransferase, gene lpxA (HS_1359), UniProt Q0I4M4, EC 2.3.1.129
  a (3R)-hydroxyacyl-[ACP] + UDP-N-acetyl-alpha-D-glucosamine = a UDP-3-O-[(3R)-3-hydroxyacyl]-N-acetyl-alpha-D-glucosamine + holo-[ACP] [RHEA:67812]
  Location: Cytoplasm
  Evidence for the pathway: by sequence model
Step 2 of 6: UDP-3-O-acyl-N-acetylglucosamine deacetylase, gene lpxC (HS_0364), UniProt Q0I1C7, EC 3.5.1.108
  a UDP-3-O-[(3R)-3-hydroxyacyl]-N-acetyl-alpha-D-glucosamine + H2O = a UDP-3-O-[(3R)-3-hydroxyacyl]-alpha-D-glucosamine + acetate [RHEA:67816]
  Cofactors: Zn(2+)
  Evidence for the pathway: by sequence model
Step 4 of 6: UDP-2,3-diacylglucosamine hydrolase, gene lpxH (HS_0498), UniProt Q0I254, EC 3.6.1.54
  UDP-2-N,3-O-bis[(3R)-3-hydroxytetradecanoyl]-alpha-D-glucosamine + H2O = 2-N,3-O-bis[(3R)-3-hydroxytetradecanoyl]-alpha-D-glucosaminyl 1-phosphate + UMP + 2 H(+) [RHEA:25213]
  Cofactors: Mn(2+)
  Location: Cell inner membrane; Peripheral membrane protein; Cytoplasmic side
  Evidence for the pathway: by sequence model
Step 6 of 6: Tetraacyldisaccharide 4'-kinase, gene lpxK (HS_0656), UniProt Q0I2X7, EC 2.7.1.130
  a lipid A disaccharide + ATP = a lipid IVA + ADP + H(+) [RHEA:67840]
  Evidence for the pathway: by sequence model
